Tetracycline
Mus musculus, Comparative Toxicogenomics Database, MeSH D013752

Tetracycline results in increased expression of mRNA:
- Abca1, Abca8b, Abcd3, Acadsb, Acat2, Acbd5, Acox1, Acsl1, Acsm2, Adipor2, Agpat2, Akr1d1, Aoah, Arnt, Auh, Cacna2d1, Cat, Cbfa2t2, Ccn2, Ccnb3, Cers2, Cers5, Chka, Crot, Csf1, Csl, Cyb5b, Cyp21a1, Cyp2a12, Cyp2c37, Cyp2c38, Cyp2c39, Cyp2c70, Cyp2d13, Cyp2j5, Cyp2j9, Cyp4f14, Cyp4f18, Cyp51, Cyp7a1, Cyp8b1, Dhx29, Dnajb8, Elovl3, Elovl5, Elovl6, Ergic2, Exosc10, Exosc9, Faah, Fezf2, Fxyd7, Gata2, Gba2, Gga1, Gmpr2, Gpd2, Gpr151, H4c14, Hadha, Hexb, Hmgcs1, Hsd17b1, Hsd17b2, Hsd3b2, Hsd3b4, Hsd3b6, Hsd3b7, Hsp90b1, Inpp5f, Insig2, Itgae, Jag1, Jak1, Kera, Lrig3, Lrrc4b, Mal, Mcph1, Mgat2, Mrps12, Mtmr11, Neu3, Npm2, Nr2e3, Nsdhl, Or10d5j, Or5p68, Pabpc2, Pak2, Paqr9, Pcdh18, Pcx, Pde4b, Pecr, Pi4kb, Pik3c2a, Pik3c2g, Pik3ca, Pik3cb, Pip5k1a, Pip5k1b, Pitpna, Pkd1l3, Plcg1, Plcz1, Pld1, Plg, Plscr4, Polr2a, Pomc, Ppp1r3c, Prkab2, Prkag2, Prl8a9, Pten, Ptgds, Ptpn7, Rab35, Rapgef5, Rnpep, Rpl23, Rps6ka2, Rxrg, Sacm1l, Sdr9c7, Sec14l4, Sema6d, Sgms1, Slc1a4, Slc25a30, Spp1, Sptlc1, Sptlc3, Srebf1, St3gal1, St3gal4, Stam, Sult2b1, Sult5a1, Ttc1, Tut1, Ugcg, Ugt2a3, Ugt3a1, Ugt3a2, Zic5 (PMID 16917069)
- Cd36, Dgat2, Slc27a5 (PMID 25745068)

Tetracycline results in decreased expression of mRNA:
- Aadac, Abcb4, Abcd2, Abcd3, Abcg2, Abcg5, Abcg8, Acaca, Acadvl, Acat1, Acat2, Acox1, Acox2, Acsl1, Acsm1, Acsm3, Acss2, Agt, Ak3, Alas1, Aldh1a1, Amacr, Angptl3, Apof, Asgr2, Bbox1, Bdh1, Bscl2, Casp3, Cbs, Cideb, Cox19, Cpt1a, Crot, Cryab, Cxcl12, Cyp27a1, Cyp4f15, Cyp7b1, Cyp8b1, Ddc, Egfr, Elovl2, Endog, Ephx1, Ephx2, Etfdh, F10, Fas, Fdft1, G6pc1, Glyat, Gpd1, Gpt2, Hadh, Hadha, Hjv, Hmgcs2, Hnf4a, Hpgd, Hsd17b4, Hsf2, Idh1, Igfbp2, Igfbp3, Il1b, Il6, Isyna1, Lcat, Maob, Mat1a, Mipep, Mmp3, Mttp, Nox4, Nqo1, Nr1h4, Nr1i3, Onecut1, Otc, Pah, Pck1, Ptgs2, Sardh, Slc10a1, Slc10a2, Slc16a7, Slc25a15, Slc25a17, Slc25a20, Slc27a2, Slc2a2, Tat (PMID 24489787)
- Agpat4, Alox5ap, Apoc1, Apoc2, Apoc3, Ar, Arsa, Atp11a, Crat, Cyb5a, Cyp17a1, Cyp26a1, Cyp2a4, Cyp2a5, Cyp3a44, Cyp46a1, Dbi, Dgka, Dpm1, Eci1, Fabp1, Fabp4, Fabp7, Fdx1, Gde1, Gdpd1, Gpx3, Gpx4, Keg1, Lrp4, Osbpl3, Osbpl8, Paqr7, Pctp, Pik3cd, Pip4k2b, Pla2g2a, Pla2g2d, Ptpmt1, Rdh16, Sorl1, Thrsp, Tspo (PMID 16917069)
- Acadl, Cyp2e1, Cyp4a10, Cyp4a12b, Ppara (PMID 19427351)

Tetracycline results in increased expression of protein:
- Cd36, Dgat2 (PMID 25745068)

Tetracycline results in decreased expression of protein:
- Slc27a5 (PMID 25745068)

Interactions in context:
- bicyclol inhibits the reaction [Tetracycline results in decreased expression of ACADL mRNA] (PMID 19427351)
- bicyclol inhibits the reaction [Tetracycline results in decreased expression of CYP2E1 mRNA] (PMID 19427351)
- bicyclol inhibits the reaction [Tetracycline results in decreased expression of CYP4A12B mRNA] (PMID 19427351)
- bicyclol inhibits the reaction [Tetracycline results in decreased expression of PPARA mRNA] (PMID 19427351)

Effects on cell and tissue processes:
- Tetracycline inhibits the reaction [[9-cis-retinal results in increased cellular response to high light intensity] which results in increased cell death], in Photoreceptor Cells, Cell Line (PMID 24519941)
- Tetracycline results in increased cholesterol biosynthetic process, in Serum (PMID 24535564)
- Tetracycline results in increased lipoprotein biosynthetic process, in Serum (PMID 24535564)
- [Metronidazole co-treated with Tetracycline co-treated with bismuth tripotassium dicitrate] promotes the reaction [[N-(oxo-5,6-dihydrophenanthridin-2-yl)-N,N-dimethylacetamide hydrochloride results in decreased response to bacterium] which results in increased negative regulation of neutrophil extravasation], in Gastric Mucosa (PMID 20634404)
- [Metronidazole co-treated with Tetracycline co-treated with bismuth tripotassium dicitrate] promotes the reaction [N-(oxo-5,6-dihydrophenanthridin-2-yl)-N,N-dimethylacetamide hydrochloride results in decreased response to bacterium], in Gastric Mucosa (PMID 20634404)
- [Metronidazole co-treated with Tetracycline co-treated with bismuth tripotassium dicitrate] results in increased response to xenobiotic stimulus, in Stomach (PMID 20634404)
- [[Metronidazole co-treated with Tetracycline co-treated with bismuth tripotassium dicitrate] results in increased response to xenobiotic stimulus] which results in increased susceptibility to N-(oxo-5,6-dihydrophenanthridin-2-yl)-N,N-dimethylacetamide hydrochloride, in Stomach (PMID 20634404)
